levoglucosan kinase
EC 2.7.1.232
Class: Transferases > Transferring phosphorus-containing groups > Phosphotransferases with an alcohol group as acceptor
Systematic name: ATP:1,6-anhydro-beta-D-glucopyranose 6-phosphotransferase (hydrolyzing)

Reaction:
ATP + levoglucosan + H2O = ADP + D-glucose 6-phosphate

Reactions in KEGG:
ATP + Levoglucosan + H2O <=> ADP + D-Glucose 6-phosphate (R12746)

Substrates:
ATP; levoglucosan; H2O

Products:
ADP; D-glucose 6-phosphate

Comment:
Levoglucosan is formed from the pyrolysis of carbohydrates such as starch and cellulose and is an important molecular marker for pollution from biomass burning. The enzyme, found in yeast and fungi, requires a magnesium ion. cf. EC 1.1.1.425, levoglucosan dehydrogenase.

Orthologs:
levoglucosan kinase (LGK, K25043)

History:
EC 2.7.1.232 created 2021

References:
Zhuang X and Zhang H. Identification, characterization of levoglucosan kinase, and cloning and expression of levoglucosan kinase cDNA from Aspergillus niger CBX-209 in Escherichia coli. Protein Expr Purif 26:71-81 (2002) PMID:12356473
Dai J et al. Cloning of a novel levoglucosan kinase gene from Lipomyces starkeyi and its expression in Escherichia coli. World J Microbiol Biotechnol 25:1589-1595 (2009)
Layton DS et al. Engineering ethanologenic Escherichia coli for levoglucosan utilization. Bioresour Technol 102:8318-22 (2011) PMID:21719279
Islam ZU et al. Microbial conversion of pyrolytic products to biofuels: a novel and sustainable approach toward second-generation biofuels. J Ind Microbiol Biotechnol 42:1557-79 (2015) PMID:26433384
Bacik JP et al. Producing glucose 6-phosphate from cellulosic biomass: structural insights into levoglucosan bioconversion. J Biol Chem 290:26638-48 (2015) PMID:26354439
